Text mining of the figure suggests these Homo sapiens genes: XPC, XPA, PCNA

Caption: 0) Bulky DNA lesions are repaired by NER. (1) In global repair, XPC-RAD23B recognizes the lesion (red X). (2) Helicase complex machinery (TFIIH, XPG, XPA) is recruited by XPC. (3) XPB subunit of TFIIH translocates along the DNA, leading to formation of ssDNA. (4) XPC-RAD23B, whose primary interface is to dsDNA, is released. RPA binds and protects ssDNA on the undamaged strand. (5). XPD captures the ssDNA and uses its ATPase activity to find the lesion. (6) XPF makes the first cut (arrow) in the dsDNA 5’ to the lesion. (7) Polδ, RFC, and PCNA load onto DNA 5’ to the lesion and start DNA synthesis replacing the damaged region. (8) XPG incises the dsDNA 3’ to the lesion (arrow). (9) TFIIH and XPG leave with the damaged strand. (10) To complete repair, DNA ends are rejoined by DNA ligase.
Paper: Envisioning how the prototypic molecular machine TFIIH functions in transcription initiation and DNA repair. Susan E. Tsutakawa, et al. DNA Repair (Amst). ;96:102972-102972. PMC7669588, F2
Pathway figure: Pathway for Nucleotide Excision Repair (NER)
